Causal activity model. Organism: Homo sapiens.

1. miRNA inhibitor activity via base-pairing, enabled by URS00007E42F7_9606 [PMID 35526050]
   input: hsa-miR-671-3p
   occurs in: cytosol [PMID 35526050]
   part of: negative regulation of miRNA-mediated gene silencing (part of mRNA stabilization) [PMID 35526050]
   is causally upstream of, positive effect (+) step 2 (KLF12 chromatin-protein adaptor activity) [PMID 35526050]
   provides input for step 2 (KLF12 chromatin-protein adaptor activity) [PMID 35526050]
2. chromatin-protein adaptor activity, enabled by KLF12 [PMID 35526050]
   occurs in: nucleus
   part of: mRNA stabilization [PMID 35526050]

Gene products: KLF12, URS00007E42F7_9606, hsa-miR-671-3p

Model: PACERR